Pathway figure: Lithium mimics and exacerbates Wnt/Beta-catenin signaling pathway activation
Paper: Pharmacological and Toxicological Effects of Lithium in Zebrafish. Anna M. Siebel, et al. ACS Chem Neurosci. 2014 Jun 18;5(6):468-476. PMC4063506, Figure 3
Text mining of the figure suggests these Homo sapiens genes: APC, AXIN1, WNT8A, WNT7A, WNT7B, WNT8B, WNT16, GSK3A, WNT2, WNT3, WNT5A, AXIN2, CTNNB1, GSK3B, WNT2B, WNT1, WNT4, WNT10A, WNT10B, WNT11, WNT5B, WNT9B, WNT6, WNT9A, WNT3A

Caption: Lithium mimics and exacerbates Wnt/β-catenin signaling pathway activation. (A) Schematic representation of the canonical Wnt/β-catenin signaling pathway off state when β-catenin is ubiquitinated and degraded by proteosome. (B) Lithium mimics Wnt/β-catenin signaling by GSK3 inhibition and allows β-catenin nuclear modulation of transcription.
